LAMC2: pathway-derived functional interactions
Reactome functional interaction network. Organism: Homo sapiens.

- LAMC2 acts on [activation] CDC42, PRNP, RAC1.
- LAMC2 acts on [catalysis, same complex] FYN.
- LAMC2 is acted on by [catalysis, same complex, shared input] PTK2, PTK2B.
- LAMC2 is acted on by [catalysis] BMP1, MMP12, MMP13, MMP14, MMP19, MMP2, MMP20, MMP3, MMP7, PLG, TMPRSS6.
- LAMC2 is acted on by [expression control] STAT3.
- LAMC2 is functionally linked, without direction, to [same complex, same reaction] CHRM1, CHRNA1.
- LAMC2 is functionally linked, without direction, to [same complex, shared input] ACTB, ACTBL2, ACTG1, ACTN1, ACTN2, ACTN4, AGRN, ARHGEF6, ARHGEF7, CAV1, CD151, COL17A1, DAG1, DMBT1, DMD, DST, FLNA, FLNB, HSPG2, ITGA1, ITGA10, ITGA11, ITGA2, ITGA2B, ITGA3, ITGA4, ITGA5, ITGA6, ITGA7, ITGA8, ITGA9, ITGAD, ITGAE, ITGAL, ITGAM, ITGAV, ITGAX, ITGB1, ITGB2, ITGB4, ITGB5, ITGB6, ITGB7, ITGB8, ITGBL1, JAK2, PAK2, PAK3, PAK4, PAK5, PAK6, PLEC, RAPSN, RPSA, VCL.
- LAMC2 is functionally linked, without direction, to [same complex] COL10A1, COL11A1, COL11A2, COL12A1, COL13A1, COL14A1, COL15A1, COL16A1, COL1A1, COL1A2, COL20A1, COL27A1, COL2A1, COL3A1, COL4A1, COL4A2, COL4A3, COL4A4, COL4A5, COL4A6, COL5A1, COL5A2, COL5A3, COL6A1, COL6A2, COL6A3, COL8A1, COL8A2, COL9A1, COL9A2, COL9A3, FN1, LAMA3, LAMA5, LAMB2, LAMB3.
- LAMC2 is functionally linked, without direction, to [shared input] LIMS1, PARVA, PARVB.